MNXR173044: enoyl-[acyl-carrier-protein] reductase (NADPH, Re-specific)

Reaction: NADP(+) (MNXM5) + Butyryl-[acp] (MNXM728732) = NADPH (MNXM738702) + But-2-enoyl-[acyl-carrier protein] (MNXM744119)
Not balanced or not checked.
EC numbers: 1.3.1.39 (enoyl-[acyl-carrier-protein] reductase (NADPH, Re-specific))

The same reaction in each source database:
- SABIO-RK 4117: NADP+ + Butyryl-[acp] = H+ + NADPH + But-2-enoyl-[acyl-carrier protein]
